MNXR131047: nucleoside deoxyribosyltransferase

Reaction: adenine (MNXM168) + 2'-deoxyinosine (MNXM935) = 2'-deoxyadenosine (MNXM625) + hypoxanthine (MNXM732487)
Mass and charge balanced.
EC numbers: 2.4.2.6 (nucleoside deoxyribosyltransferase)

The same reaction in each source database:
- SABIO-RK 12061: Adenine + Deoxyinosine = Hypoxanthine + Deoxyadenosine
